Organism: Homo sapiens
Type: enzyme
EC: 3.4.11.-
Location: Single-pass type II membrane protein; Apical cell membrane
General function: Involved in peptidase activity
Specific function: NAALADase-like activity unknown. Has no NAAG hydrolyzing activity. Exhibits a dipeptidyl-peptidase IV type activity. In vitro, cleaves Gly-Pro-AMC
Domains: Peptidase_M28 (PF04389), PA (PF02225), TFR_dimer (PF04253)

Associated metabolites
Danazol

Gene Ontology
Function: peptidase activity; catalytic activity; hydrolase activity
Process: metabolic process; protein metabolic process; macromolecule metabolic process; proteolysis

References
PMID 10085079, PMID 9388249

Protein: N-acetylated-alpha-linked acidic dipeptidase-like protein (gene NAALADL1, UniProt Q9UQQ1, HMDBP09215, locus 11q12); also called 100 kDa ileum brush border membrane protein, I100, Ileal dipeptidylpeptidase, NAALADase L